Methenamine
KEGG drug group DG00635

Members:
- D00393  Methenamine (USP/INN); Hexamine (JAN)
- D00855  Methenamine hippurate (JAN/USP)  <US>
- D00856  Methenamine mandelate (USP); Hexamine mandelate (JAN)
- D08199  Methenamine sulfosalicylate

Comment:
- ATC code: J01XX05
